Candidate Homo sapiens genes, from OCR of the figure and alias matching: ITIH4, FGA, ORM2, KNG1, F12, HRG, AHSG, SERPINA1, VTN, PRELP, SERPING1, ORM1, HPX, GC, PON1, SERPINF2, HP, HABP2, AMBP, C3, SERPINF1, SERPIND1, APOA2, APOD, CFI, C8B, APC, APOA4, SERPINC1, C2, AGT, RBP4, APOH, A1BG, C8A, C5, C9, F2, CFH, C7, C8G, F5, C6, HSPG2, C4B, C4A, FETUB, RELN, BTD, UBC, LRG1, TGFBI, EFEMP1, FN1, OPTC, FBLN1, MMP2, IGFBP5, PCOLCE, PLG, CFB, SPARC, SCG2, ITIH2, SPP1, VGF, CHGB, CLEC3B, NPC2, A2M, CST3, LUM, AFM, SCG3, SPON1, SPARCL1, NTM, DAG1, PRNP, LSAMP, APP, AGRN, CHGA, NEGR1, APLP2, MYOC, CTSB, IGLC2, IGFBP6, LCN2, IGFBP2, IGFBP7, GPX3, IGKC, LYZ, CFD, TIMP1, RBP3, PSAP, FCGBP, GSN, HBA1, HBA2, AZGP1, LRP2, B2M, IGHG2, CD22, NUCB1, HBB, KRT2, ALDH3A1, KRT10, KRT1, PTGDS, ACTB, KRT9, CTSD, CUTA, GSTP1

Caption: Three top-scoring interaction networks of highly abundant aqueous humor proteins. Ingenuity Pathway Analysis (IPA) was performed on the 243 proteins detected in at least half of the aqueous humor samples. (A) Network 1: includes several members of the Apolipoprotein, Complement, and SERPIN families. (B) Network 2: Network of proteins involved in tissue development, protein synthesis, and cellular compromise. (C) Network 3: Protein cluster associated with humoral immune response, inflammatory response, and protein synthesis. Each protein is represented as a node, and edges represent interactions between proteins. The intensity of color represents the relative levels of proteins (brighter red nodes indicate higher levels). Proteins are separated based on the cellular compartments.
Paper: The Constitutive Proteome of Human Aqueous Humor and Race Specific Alterations. Sai Karthik Kodeboyina, et al. Proteomes. 2020 Dec;8(4):34. PMC7709111, F5
Pathway figure: Three top-scoring interaction networks of highly abundant aqueous humor proteins
